RHEA:62764: 4alpha-formyl-5alpha-cholest-7-en-3beta-ol + 2 Fe(II)-[cytochrome b5] + O2 + H(+) = 4alpha-carboxy-5alpha-cholest-7-en-3beta-ol + 2 Fe(III)-[cytochrome b5] + H2O

Participants:
- 4alpha-formyl-5alpha-cholest-7-en-3beta-ol [4α-formyl-5α-cholest-7-en-3β-ol]: CHEBI:145942; formula C28H46O2, charge 0; SMILES CC(C)CCC[C@@H](C)[C@H]1CC[C@H]2C3=CC[C@H]4[C@H](C=O)[C@@H](O)CC[C@]4(C)C3CC[C@]12C
- O2 [dioxygen]: CHEBI:15379; formula O2, charge 0; SMILES O=O
- H(+) [hydron]: CHEBI:15378; formula H, charge 1; SMILES [H+]
- 2 x Fe(II)-[cytochrome b5]: GENERIC:10438; reactive part Fe(2+) (CHEBI:29033)
- 4alpha-carboxy-5alpha-cholest-7-en-3beta-ol [4α-carboxy-5α-cholest-7-en-3β-ol(1−)]: CHEBI:145943; formula C28H45O3, charge -1; SMILES CC(C)CCC[C@@H](C)[C@H]1CC[C@H]2C3=CC[C@H]4[C@H](C(=O)[O-])[C@@H](O)CC[C@]4(C)C3CC[C@]12C
- H2O [water]: CHEBI:15377; formula H2O, charge 0; SMILES O
- 2 x Fe(III)-[cytochrome b5]: GENERIC:10439; reactive part Fe(3+) (CHEBI:29034)
Reaction SMILES (left to right): [H][C@@]12CC[C@]([H])([C@H](C)CCCC(C)C)[C@@]1(C)CCC1/C2=C\C[C@@]2([H])[C@H](C=O)[C@@H](O)CC[C@]12C.[Fe+2].[Fe+2].O=O.[H+]>>[H][C@@]12CC[C@]([H])([C@H](C)CCCC(C)C)[C@@]1(C)CCC1/C2=C\C[C@@]2([H])[C@H](C(=O)[O-])[C@@H](O)CC[C@]12C.[Fe+3].[Fe+3].[H]O[H]
Status: approved, chemically balanced.
Comment: RHEA:62764 part of RHEA:62768

Literature: PMID:4398294
